Drug: Benoxinate hydrochloride (USP)
KEGG drug D01768
Also called: Oxybuprocaine hydrochloride (JP18); Benoxil (TN)

## Properties
Formula: C17H28N2O3. HCl
Exact mass: 344.1867
Mol weight: 344.87

## Efficacy
Anesthetic (topical)

## Targets
SCN1A
SCN2A
SCN3A
SCN4A
SCN5A
SCN8A
SCN9A
SCN10A
SCN11A

## Pathways of the targets
Dopaminergic synapse (hsa04728)

## Class
Neuropsychiatric agent
DG02030  Anesthetics
DG01675  Local anesthetic

## Classification
Anatomical Therapeutic Chemical (ATC) classification > D DERMATOLOGICALS > D04 ANTIPRURITICS, INCL. ANTIHISTAMINES, ANESTHETICS, ETC. > D04A ANTIPRURITICS, INCL. ANTIHISTAMINES, ANESTHETICS, ETC. > D04AB Anesthetics for topical use > D04AB03 Oxybuprocaine
Anatomical Therapeutic Chemical (ATC) classification > S SENSORY ORGANS > S01 OPHTHALMOLOGICALS > S01H LOCAL ANESTHETICS > S01HA Local anesthetics > S01HA02 Oxybuprocaine
Therapeutic category of drugs in Japan > 1  Agents affecting nervous system and sensory organs > 13  Agents affecting sensory organs > 131  Ophthalmic agents > 1313  Ophthalmic local anesthetics
Drug groups > Neuropsychiatric agent > DG02030  Anesthetics > DG01675  Local anesthetic > DG00392  Oxybuprocaine
Target-based classification of drugs > Ion channels > Voltage-gated ion channels > Sodium channels > SCN1A
Target-based classification of drugs > Ion channels > Voltage-gated ion channels > Sodium channels > SCN2A
Target-based classification of drugs > Ion channels > Voltage-gated ion channels > Sodium channels > SCN3A
Target-based classification of drugs > Ion channels > Voltage-gated ion channels > Sodium channels > SCN4A
Target-based classification of drugs > Ion channels > Voltage-gated ion channels > Sodium channels > SCN5A
Target-based classification of drugs > Ion channels > Voltage-gated ion channels > Sodium channels > SCN8A
Target-based classification of drugs > Ion channels > Voltage-gated ion channels > Sodium channels > SCN9A
Target-based classification of drugs > Ion channels > Voltage-gated ion channels > Sodium channels > SCN10A
Target-based classification of drugs > Ion channels > Voltage-gated ion channels > Sodium channels > SCN11A
Drugs listed in the Japanese Pharmacopoeia > Chemicals

## Comment
Therapeutic category: 1313
ATC code: D04AB03 S01HA02
Chemical structure group: DG00392
Product (DG00392): D01768<JP>
Product (mixture): D11645<US>

## Cross-references
CAS: 5987-82-6
PubChem: 7848831
LigandBox: D01768
NIKKAJI: J231.218B
